Aromatic compound metabolism in Agrobacterium radiobacter

Class: Aromatic compound metabolism

Member: Gamma-resorcylate decarboxylase, gene rdc, UniProt Q60FX6, EC 4.1.1.103
  2,6-dihydroxybenzoate + H(+) => resorcinol + CO2 [RHEA:49464] PMID:15474471
  2,3-dihydroxybenzoate + H(+) = catechol + CO2 [RHEA:21492] PMID:15474471
  Cofactors: Zn(2+)
  Regulation: Insensitive to oxygen. Decarboxylation and carboxylation are inhibited by AgNO(3) and by diethyl pyrocarbonate, a histidine residue-specific inhibitor. Decarboxylation is also inhibited by HgCl(2) and activated by MgCl(2).
  Evidence for the pathway: curator inference
